Grb14 (MGI:MGI:1355324)
GO-CAM causal activity model. Organism: Mus musculus.

Annotated activities:
- Grb14 acts causally upstream of or within signal transduction [PMID 10713090]
- Grb14 has protein-macromolecule adaptor activity [PMID 10713090]